Pathway figure: Loss of Activating EGFR Mutant Gene Contributes to Acquired Resistance to EGFR Tyrosine Kinase Inhibitors in Lung Cancer Cells
Paper: Loss of Activating EGFR Mutant Gene Contributes to Acquired Resistance to EGFR Tyrosine Kinase Inhibitors in Lung Cancer Cells. Keisuke Tabara, et al. PLoS One. 2012;7(7):e41017. PMC3398867, F9
Text mining of the figure suggests these Homo sapiens genes: EGFR, ERBB2, AKT1, AKT2, AKT3, PIK3CA, PIK3CB, PIK3CD, PIK3CG, PIK3R3, PIK3R4, PIK3R5, PIK3R6, PIK3R1, PIK3R2, ERBB3

Caption: Cell proliferation and survival of human lung cancer cells harboring activated mutant EGFR (PC9 and 11–18 cells) closely depend upon EGFR-driven PI3K/Akt pathway, and this proliferation/survival is highly susceptible to erlotinib and other EGFR TKIs. First, there is partial or complete loss of mEGFR gene allele in drug-resistant cell lines, and then gain of addiction to HER2/HER3 and PI3K/Akt signaling (PC9/ER1 cells). However, more definitive analysis on resistant cell lines of 11–18 is required because 11–18 resistant cell lines show only partial loss of mEGFR.
